isocitrate dehydrogenase (idh, PA2624)

Organism: Pseudomonas aeruginosa PAO1
Location: Outer Membrane Vesicle
General function: generation of precursor metabolites and energy, oxidation-reduction process, tricarboxylic acid cycle
Specific function: enoyl-[acyl-carrier-protein] reductase (NADH) activity, oxidoreductase activity, acting on the CH-OH group of donors, NAD or NADP as acceptor, isocitrate dehydrogenase (NADP+) activity

Reactions
D- threo-isocitrate + NADP + => 2-oxoglutarate + CO 2 + NADPH
D-threo-isocitrate + NADP+ => 2-oxoglutarate + CO2 + NADPH

Gene Ontology
Function: enoyl-[acyl-carrier-protein] reductase (NADH) activity; oxidoreductase activity, acting on the CH-OH group of donors, NAD or NADP as acceptor; isocitrate dehydrogenase (NADP+) activity
Process: generation of precursor metabolites and energy; oxidation-reduction process; tricarboxylic acid cycle